# MalR2 regulon

Organism: Paenibacillus sp. JDR-2
Source: RegPrecise 3
Regulator type: Transcription factor
Regulation mode: repressor
Size: 1 genes in 1 operons
Method: comparative genomics reconstruction; positions are relative to the first gene's start codon

Regulated operons:
Operon amyA
  Site: TTGTGCAATCGTTTGCCCAA at -50 (score 6.2)
  amyA (Pjdr2_5200): Maltodextrin glucosidase (EC 3.2.1.20)

Biological process: Maltose utilization; Maltodextrin utilization
Effector: Maltose
Regulator family: LacI
Regulog: MalR2 - Bacillales
